Text mining of the figure suggests these Homo sapiens genes: CPT1A, MTOR, AA2
Text mining of the figure suggests these Mus musculus genes: Cpt1a, Mtor, Myc

Caption: miRNAs orchestrate T cell metabolic reprogramming. Schematic representation of the main metabolic programs controlled by miRNAs in T cells: Glycolysis, pentose phosphate pathway (PPP), fatty acid oxidation (FAO), tricarboxylic acid (TCA) cycle, glutaminolysis, and oxidative phosphorylation (OXPHOS).
Paper: Metabolism and Autoimmune Responses: The microRNA Connection. Alessandra Colamatteo, et al. Front Immunol. 2019;10:1969. PMC6722206, F1
Pathway figure: miRNAs orchestrate T cell metabolic reprogramming
